Situs ambiguous
Organism: Homo sapiens
Source: DisGeNet, disease

Members (8):
- ACVR2B, CFAP53, CFC1, LEFTY2, MMP21, NODAL, PKD1L1, ZIC3